Caption: (A) Model for roles for the DNA damage checkpoint pathway in suppressing extensive LOH and chromosomal rearrangements associated with failed DSB repair. The DNA damage checkpoint pathway promotes efficient HR repair. Failed HR leads to extensive end processing and to chromosome loss or rearrangements. Rad17 and the 9-1-1 complex further suppress break-induced LOH by promoting extensive end processing through the centromere, resulting in loss of the broken chromosome. This is supported by the findings that Rad17 and the 9-1-1 complex are required for extensive resection, removal of the unrepaired broken minichromosome and suppression of extensive LOH. (B) Model for the roles of the DNA damage checkpoint proteins and Exo1 in facilitating extensive resection in S. pombe. Following DSB induction, the 9-1-1 complex (ring) is loaded by Rad17. The 9-1-1 complex facilitates processivity of Exo1 and nuclease X. Rad3ATR, together with other checkpoint proteins (not shown), promotes dNTP synthesis, promotes nuclease X and additionally inhibits Exo1. This model is supported by the findings that the rad3Δ exo1Δ double mutant phenocopies the DSB repair profile of rad17Δ, leading to high levels of extensive LOH and low levels of minichromosome loss, while rad3Δ or exo1Δ do not; as exo1Δ was not equivalent to rad17Δ or loss of the 9-1-1 complex, this suggests that the 9-1-1 complex additionally provides processivity to another nuclease (X), which requires Rad3 for activity. All checkpoint genes tested are required for transactivating Cdt2 expression, an initial step in damage-induced dNTP synthesis. See the text for details.
Paper: The DNA damage checkpoint pathway promotes extensive resection and nucleotide synthesis to facilitate homologous recombination repair and genome stability in fission yeast. Elizabeth J. Blaikley, et al. Nucleic Acids Res. 2014 May 1;42(9):5644-5656. PMC4027169, F7
Pathway figure: Model for roles for the DNA damage checkpoint pathway in suppressing extensive LOH and chromosomal rearrangements associated with failed DSB repair
